Target: IGLV3-22
Organism: Homo sapiens
Identifier: A0A075B6J6
Protein name: Immunoglobulin lambda variable 3-22

Regulation collected from pathway and interaction resources:
- AR (Androgen receptor) regulates transcription of IGLV3-22 [HTRIdb; PMID 20610535]

Intercellular roles and location: cell surface, ecm, extracellular, plasma membrane, secreted